Type: protein
Organism: Homo sapiens

Targets:
- [this protein] up-regulates the activity of ITCH by binding. PMID 19881509
- [this protein] destabilizes MAVS by binding. PMID 19881509

Regulator: PCBP2
Identifier: Q15366
Protein name: Poly(rC)-binding protein 2